Type: chemical
Organism: Homo sapiens

Targets:
1. [this chemical] up-regulates the activity of TBXA2R by chemical activation. PMID 31160049

Regulator: 9,11-Methanoepoxy PGH2
Identifier: CID:5311493